Pathway: pentose phosphate pathway
Organism: Lactobacillus delbrueckii subsp. bulgaricus (strain ATCC BAA-365 / Lb-18)

Class: Carbohydrate degradation

Sub-pathway: D-ribose 5-phosphate from D-ribulose 5-phosphate (non-oxidative stage)
Step 1 of 1: Ribose-5-phosphate isomerase A, gene rpiA (LBUL_0472), UniProt Q04BQ8, EC 5.3.1.6
  aldehydo-D-ribose 5-phosphate = D-ribulose 5-phosphate [RHEA:14657]
  Function: Catalyzes the reversible conversion of ribose-5-phosphate to ribulose 5-phosphate.
  Evidence for the pathway: by sequence model
